NKD1 (naked cuticle homolog 1 (Drosophila))
Signalling relations curated in SPIKE. Organism: Homo sapiens.

- Member of: NKD (family)
- Downstream: NKD1 inhibits (-) DVL3 by physical interaction [Guo 2009, PMID 19956716]
- Downstream: NKD1 inhibits (-) CTNNB1 by physical interaction [Van Raay 2011, PMID 21490931]
- Interacts with: DVL3 [PMID 11274398]